Multidrug resistance protein mdtK (mdtK, Z2690, UniProt P58164); also called Multidrug-efflux transporter

Organism: Escherichia coli K-12 MG1655
Location: Cell inner membrane; Multi-pass membrane protein
General function: Involved in drug transmembrane transporter activity
Specific function: Multidrug efflux pump that functions probably as a Na(+)/drug antiporter

Gene Ontology
Component: cell part; membrane
Function: active transmembrane transporter activity; antiporter activity; drug transmembrane transporter activity; secondary active transmembrane transporter activity; transmembrane transporter activity; transporter activity
Process: drug transmembrane transport; drug transport; establishment of localization; transmembrane transport; transport

References
PMID 11258796, PMID 11206551